RHEA:53280: D-threose = D-erythrulose

Left side:
- D-threose: CHEBI:28587; formula C4H8O4, charge 0; SMILES O=C[C@@H](O)[C@H](O)CO
Right side:
- D-erythrulose: CHEBI:16023; formula C4H8O4, charge 0; SMILES O=C(CO)[C@H](O)CO
Reaction SMILES (left to right): [H]C(=O)[C@@H](O)[C@H](O)CO>>O=C(CO)[C@H](O)CO
Status: approved, chemically balanced.

Enzymes curated in Swiss-Prot (1 proteins, 1 organisms):
- Thermotoga maritima (strain ATCC 43589 / DSM 3109 / JCM 10099 / NBRC 100826 / MSB8): iolO, 5-keto-L-gluconate epimerase (Q9WYP7; experimental; PMID:28258150)

Literature: PMID:28258150
